Regulated operon: adaAB
Species: Bacillus subtilis 168
Database: DBTBS 4.1

Genes
Genes Synonyms Direction Genome position Function COG ID
adaA
+ 203729..204364 COG2169F
adaB
+ 204351..204890 COG0350L

Operon evidence: Northern blotting (1.6 kb transcript)
Reference: Morohoshi F, et al. (1990), BSORF

Promoters

Binding factor Regulation Location Absolute position Binding seq.(cis-element) Experimental evidence
AdaA Positive ND ND ND Morohoshi F, et al. (1993): FT
SigA Promoter -49:+18 203559..203625 ACATTCTAACCACCTTATTTTTTTCTATTTATGAGGTTATAGTGTAGTTATCAAGAATGCTAAACGG Morohoshi F, et al. (1993): PE

Terminator

Terminator sequence Absolute position Position from stop codon Free energy [kcal/mol] Downstream of
GTGAAGCCGACAATTTTCAGGATTCAATGATCTAACATAATCATTGAAATTTTGAAGTTGTCGGCTTTTTTGTTGGAAAA
     >>>>>>>>>>>>>>>>>>>>>>>>>>        <<<<<<<<<<<<<<<<<<<<<<<<<<
205234..205293
344..403
-31.7
adaB
